# (15Z)-Tetracosenoic acid
KEGG compound C08323
Also called: Nervonic acid; (Z)-15-Tetracosenoic acid

Properties:
* Formula: C24H46O2
* Exact mass: 366.3498
* Mol weight: 366.62

Reactions:
* Tetracosenoyl-CoA + H2O <=> CoA + (15Z)-Tetracosenoic acid (R08188, EC 3.1.2.-)

Pathways:
* Biosynthesis of unsaturated fatty acids (map01040)

Classification:
* Compounds with biological roles > Lipids > Fatty acids > Unsaturated fatty acids
* Lipids > FA  Fatty acyls > FA01 Fatty Acids and Conjugates > FA0103 Unsaturated fatty acids > Monounsaturated fatty acids

Cross-references:
* CAS: 506-37-6
* PubChem: 10521
* ChEBI: 44247
* LIPIDMAPS: LMFA01030092
* KNApSAcK: C00001230
* PDB-CCD: NER[PDBj]
* J-GLOBAL: J11.357C
